Ovalbumin
Rattus norvegicus, Comparative Toxicogenomics Database, MeSH D010047

Ovalbumin results in increased expression of protein:
- Akt2, Il33, Il5, Map2k2, Mapk1, Mapk14 (PMID 35982617)
- Cxcl1, Il1b, Selp, Tnf (PMID 36547818)
- AGTR1, Tgfb1 (PMID 19080339)
- Il4 (PMID 24064130)

Ovalbumin results in increased expression of mRNA:
- Agtr1a, Agtr1b (PMID 19080339)
- Ptgs1, Ptgs2 (PMID 23871789)
- Mir152 (PMID 36547818)

Ovalbumin results in increased secretion of protein:
- Il1b, Il4, Il5, Tnf (PMID 36084726)

Ovalbumin results in decreased expression of mRNA:
- Agtr2 (PMID 19080339)
- Dnmt1 (PMID 36547818)

Ovalbumin results in decreased expression of protein:
- Dnmt1 (PMID 36547818)
- Ifng (PMID 24064130)

Interactions in context:
- [Particulate Matter co-treated with Ovalbumin] results in increased expression of ACTG2 mRNA (PMID 19176365)
- 1-hexadecyl-2-acetyl-glycero-3-phosphocholine inhibits the reaction [Dihydrotestosterone inhibits the reaction [Ovalbumin results in increased expression of AKT2 protein]] (PMID 35982617)
- chicanine inhibits the reaction [Ovalbumin results in increased expression of AKT2 protein] (PMID 35982617)
- Dihydrotestosterone inhibits the reaction [Ovalbumin results in increased expression of AKT2 protein] (PMID 35982617)
- [Particulate Matter co-treated with Ovalbumin] results in increased expression of AQP4 mRNA (PMID 19176365)
- [Ovalbumin affects the susceptibility to Particulate Matter] which results in increased expression of BCL6B mRNA (PMID 19176365)
- [Particulate Matter co-treated with Ovalbumin] results in increased expression of BCL6B mRNA (PMID 19176365)
- [Ovalbumin affects the susceptibility to Particulate Matter] which results in decreased expression of BMP3 mRNA (PMID 19176365)
- [Ovalbumin affects the susceptibility to Particulate Matter] which results in decreased expression of BRMS1L mRNA (PMID 19176365)
- [Ovalbumin affects the susceptibility to Particulate Matter] which results in decreased expression of C4BPA mRNA (PMID 19176365)
- [Ovalbumin affects the susceptibility to Particulate Matter] which results in decreased expression of C5 mRNA (PMID 19176365)
- [Ovalbumin affects the susceptibility to Particulate Matter] which results in decreased expression of CAR8 mRNA (PMID 19176365)
- [Particulate Matter co-treated with Ovalbumin] results in increased expression of CDH11 mRNA (PMID 19176365)
- [Ovalbumin affects the susceptibility to Particulate Matter] which results in decreased expression of CFI mRNA (PMID 19176365)
- [Ovalbumin affects the susceptibility to Particulate Matter] which results in decreased expression of CHI3L1 mRNA (PMID 19176365)
- [Particulate Matter co-treated with Ovalbumin] results in increased expression of CNN1 mRNA (PMID 19176365)
- [Ovalbumin affects the susceptibility to Particulate Matter] which results in increased expression of COL1A1 mRNA (PMID 19176365)
- [Ovalbumin affects the susceptibility to Particulate Matter] which results in increased expression of COL5A1 mRNA (PMID 19176365)
- [Dietary Fats co-treated with Streptozocin] inhibits the reaction [Ovalbumin results in increased expression of CXCL1 protein] (PMID 36547818)
- Metformin promotes the reaction [[Dietary Fats co-treated with Streptozocin] inhibits the reaction [Ovalbumin results in increased expression of CXCL1 protein]] (PMID 36547818)
- [Ovalbumin affects the susceptibility to Particulate Matter] which results in increased expression of DCLK1 mRNA (PMID 19176365)
- [Particulate Matter co-treated with Ovalbumin] results in increased expression of DCLK1 mRNA (PMID 19176365)
- [Dietary Fats co-treated with Streptozocin] inhibits the reaction [Ovalbumin results in decreased expression of DNMT1 mRNA] (PMID 36547818)
- [Dietary Fats co-treated with Streptozocin] inhibits the reaction [Ovalbumin results in decreased expression of DNMT1 protein] (PMID 36547818)
- Metformin promotes the reaction [[Dietary Fats co-treated with Streptozocin] inhibits the reaction [Ovalbumin results in decreased expression of DNMT1 mRNA]] (PMID 36547818)
- Metformin promotes the reaction [[Dietary Fats co-treated with Streptozocin] inhibits the reaction [Ovalbumin results in decreased expression of DNMT1 protein]] (PMID 36547818)
- [Ovalbumin affects the susceptibility to Particulate Matter] which results in increased expression of FBN1 mRNA (PMID 19176365)
- [Particulate Matter co-treated with Ovalbumin] results in increased expression of FBN1 mRNA (PMID 19176365)
- [Particulate Matter co-treated with Ovalbumin] results in increased expression of FCER1A mRNA (PMID 19176365)
- [Ovalbumin affects the susceptibility to Particulate Matter] which results in increased expression of FNDC1 mRNA (PMID 19176365)
- [Ovalbumin co-treated with Ozone] results in decreased expression of FOXP3 mRNA (PMID 24064130)
- Ozone promotes the reaction [Ovalbumin results in decreased expression of IFNG protein] (PMID 24064130)
- [Dietary Fats co-treated with Streptozocin co-treated with Ovalbumin] results in decreased expression of IGF1R mRNA (PMID 36547818)
- [Dietary Fats co-treated with Streptozocin co-treated with Ovalbumin] results in decreased expression of IGF1R protein (PMID 36547818)
- Metformin promotes the reaction [[Dietary Fats co-treated with Streptozocin co-treated with Ovalbumin] results in decreased expression of IGF1R mRNA] (PMID 36547818)
- Metformin promotes the reaction [[Dietary Fats co-treated with Streptozocin co-treated with Ovalbumin] results in decreased expression of IGF1R protein] (PMID 36547818)
- [Particulate Matter co-treated with Ovalbumin] results in increased expression of IGG-2A mRNA (PMID 19176365)
- [Particulate Matter co-treated with Ovalbumin] results in increased expression of IGHA mRNA (PMID 19176365)
- [Ovalbumin affects the susceptibility to Particulate Matter] which results in increased expression of IGSF10 mRNA (PMID 19176365)
- [Dietary Fats co-treated with Streptozocin] inhibits the reaction [Ovalbumin results in increased expression of IL1B protein] (PMID 36547818)
- Metformin promotes the reaction [[Dietary Fats co-treated with Streptozocin] inhibits the reaction [Ovalbumin results in increased expression of IL1B protein]] (PMID 36547818)
- solasodine inhibits the reaction [Ovalbumin results in increased secretion of IL1B protein] (PMID 36084726)
- 1-hexadecyl-2-acetyl-glycero-3-phosphocholine inhibits the reaction [Dihydrotestosterone inhibits the reaction [Ovalbumin results in increased expression of IL33 protein]] (PMID 35982617)
- chicanine inhibits the reaction [Ovalbumin results in increased expression of IL33 protein] (PMID 35982617)
- Dihydrotestosterone inhibits the reaction [Ovalbumin results in increased expression of IL33 protein] (PMID 35982617)
- 1-hexadecyl-2-acetyl-glycero-3-phosphocholine inhibits the reaction [Dihydrotestosterone inhibits the reaction [Ovalbumin results in increased expression of IL4 protein]] (PMID 35982617)
- chicanine inhibits the reaction [Ovalbumin results in increased expression of IL4 protein] (PMID 35982617)
- Dihydrotestosterone inhibits the reaction [Ovalbumin results in increased expression of IL4 protein] (PMID 35982617)
- Ozone promotes the reaction [Ovalbumin results in increased expression of IL4 protein] (PMID 24064130)
- solasodine inhibits the reaction [Ovalbumin results in increased secretion of IL4 protein] (PMID 36084726)
- 1-hexadecyl-2-acetyl-glycero-3-phosphocholine inhibits the reaction [Dihydrotestosterone inhibits the reaction [Ovalbumin results in increased expression of IL5 protein]] (PMID 35982617)
- chicanine inhibits the reaction [Ovalbumin results in increased expression of IL5 protein] (PMID 35982617)
- Dihydrotestosterone inhibits the reaction [Ovalbumin results in increased expression of IL5 protein] (PMID 35982617)
- solasodine inhibits the reaction [Ovalbumin results in increased secretion of IL5 protein] (PMID 36084726)
- [Dietary Fats co-treated with Streptozocin co-treated with Ovalbumin] results in decreased expression of INSR mRNA (PMID 36547818)
- [Dietary Fats co-treated with Streptozocin co-treated with Ovalbumin] results in decreased expression of INSR protein (PMID 36547818)
- Metformin promotes the reaction [[Dietary Fats co-treated with Streptozocin co-treated with Ovalbumin] results in decreased expression of INSR mRNA] (PMID 36547818)
- Metformin promotes the reaction [[Dietary Fats co-treated with Streptozocin co-treated with Ovalbumin] results in decreased expression of INSR protein] (PMID 36547818)
- [Particulate Matter co-treated with Ovalbumin] results in decreased expression of IRX1 mRNA (PMID 19176365)
- [Ovalbumin affects the susceptibility to Particulate Matter] which results in decreased expression of KCNE2 mRNA (PMID 19176365)
- [Ovalbumin affects the susceptibility to Particulate Matter] which results in decreased expression of LAMP3 mRNA (PMID 19176365)
- [Ovalbumin affects the susceptibility to Particulate Matter] which results in decreased expression of LBP mRNA (PMID 19176365)
- [Ovalbumin affects the susceptibility to Particulate Matter] which results in decreased expression of LCN2 mRNA (PMID 19176365)
- [Ovalbumin affects the susceptibility to Particulate Matter] which results in decreased expression of LRP2 mRNA (PMID 19176365)
- [Particulate Matter co-treated with Ovalbumin] results in decreased expression of LY6AL mRNA (PMID 19176365)
- 1-hexadecyl-2-acetyl-glycero-3-phosphocholine inhibits the reaction [Dihydrotestosterone inhibits the reaction [Ovalbumin results in increased expression of MAP2K2 protein]] (PMID 35982617)
- chicanine inhibits the reaction [Ovalbumin results in increased expression of MAP2K2 protein] (PMID 35982617)
- Dihydrotestosterone inhibits the reaction [Ovalbumin results in increased expression of MAP2K2 protein] (PMID 35982617)
- 1-hexadecyl-2-acetyl-glycero-3-phosphocholine inhibits the reaction [Dihydrotestosterone inhibits the reaction [Ovalbumin results in increased expression of MAPK1 protein]] (PMID 35982617)
- chicanine inhibits the reaction [Ovalbumin results in increased expression of MAPK1 protein] (PMID 35982617)
- Dihydrotestosterone inhibits the reaction [Ovalbumin results in increased expression of MAPK1 protein] (PMID 35982617)
- 1-hexadecyl-2-acetyl-glycero-3-phosphocholine inhibits the reaction [Dihydrotestosterone inhibits the reaction [Ovalbumin results in increased expression of MAPK14 protein]] (PMID 35982617)
- chicanine inhibits the reaction [Ovalbumin results in increased expression of MAPK14 protein] (PMID 35982617)
- Dihydrotestosterone inhibits the reaction [Ovalbumin results in increased expression of MAPK14 protein] (PMID 35982617)
- [Dietary Fats co-treated with Streptozocin] inhibits the reaction [Ovalbumin results in increased expression of MIR152 mRNA] (PMID 36547818)
- Metformin promotes the reaction [[Dietary Fats co-treated with Streptozocin] inhibits the reaction [Ovalbumin results in increased expression of MIR152 mRNA]] (PMID 36547818)
- [Ovalbumin affects the susceptibility to Particulate Matter] which results in decreased expression of MT1A mRNA (PMID 19176365)
- [Particulate Matter co-treated with Ovalbumin] results in decreased expression of MT1A mRNA (PMID 19176365)
- [Formaldehyde co-treated with Ovalbumin] results in increased expression of NOS2 mRNA (PMID 23871789)
- [Ovalbumin affects the susceptibility to Particulate Matter] which results in decreased expression of NPW mRNA (PMID 19176365)
- [Particulate Matter co-treated with Ovalbumin] results in decreased expression of PCBD1 mRNA (PMID 19176365)
- [Ovalbumin affects the susceptibility to Particulate Matter] which results in decreased expression of PIP5K1B mRNA (PMID 19176365)
- Formaldehyde inhibits the reaction [Ovalbumin results in increased expression of PTGS1 mRNA] (PMID 23871789)
- Formaldehyde inhibits the reaction [Ovalbumin results in increased expression of PTGS2 mRNA] (PMID 23871789)
- [Ovalbumin affects the susceptibility to Particulate Matter] which results in increased expression of RCN3 mRNA (PMID 19176365)
- [Ovalbumin affects the susceptibility to Particulate Matter] which results in decreased expression of RMDN2 mRNA (PMID 19176365)
- [Ovalbumin affects the susceptibility to Particulate Matter] which results in increased expression of SCD1 mRNA (PMID 19176365)
- [Dietary Fats co-treated with Streptozocin] inhibits the reaction [Ovalbumin results in increased expression of SELP protein] (PMID 36547818)
- Metformin promotes the reaction [[Dietary Fats co-treated with Streptozocin] inhibits the reaction [Ovalbumin results in increased expression of SELP protein]] (PMID 36547818)
- [Ovalbumin affects the susceptibility to Particulate Matter] which results in decreased expression of SLC22A23 mRNA (PMID 19176365)
- [Particulate Matter co-treated with Ovalbumin] results in decreased expression of SLC24A4 mRNA (PMID 19176365)
- [Particulate Matter co-treated with Ovalbumin] results in increased expression of SLC34A1 mRNA (PMID 19176365)
- [Ovalbumin affects the susceptibility to Particulate Matter] which results in decreased expression of SRD5A1 mRNA (PMID 19176365)
- Valsartan inhibits the reaction [Ovalbumin results in increased expression of TGFB1 protein] (PMID 19080339)
- [Ovalbumin affects the susceptibility to Particulate Matter] which results in increased expression of TGFB3 mRNA (PMID 19176365)
- [Particulate Matter co-treated with Ovalbumin] results in increased expression of TGFB3 mRNA (PMID 19176365)
- [Ovalbumin affects the susceptibility to Particulate Matter] which results in decreased expression of TLCD4 mRNA (PMID 19176365)
- [Ovalbumin affects the susceptibility to Particulate Matter] which results in decreased expression of TMEM163 mRNA (PMID 19176365)
- [Particulate Matter co-treated with Ovalbumin] results in decreased expression of TMEM163 mRNA (PMID 19176365)
- [Dietary Fats co-treated with Streptozocin] inhibits the reaction [Ovalbumin results in increased expression of TNF protein] (PMID 36547818)
- Metformin promotes the reaction [[Dietary Fats co-treated with Streptozocin] inhibits the reaction [Ovalbumin results in increased expression of TNF protein]] (PMID 36547818)
- solasodine inhibits the reaction [Ovalbumin results in increased secretion of TNF protein] (PMID 36084726)
- [Particulate Matter co-treated with Ovalbumin] results in increased expression of TPM3 mRNA (PMID 19176365)
- [Particulate Matter co-treated with Ovalbumin] results in increased expression of VEGFC mRNA (PMID 19176365)
- [Ovalbumin affects the susceptibility to Particulate Matter] which results in decreased expression of ZBTB48 mRNA (PMID 19176365)

Effects on cell and tissue processes:
- [Dietary Fats co-treated with Streptozocin] affects the reaction [Ovalbumin results in increased collagen fibril organization], in Lung (PMID 36547818)
- Ovalbumin results in increased collagen fibril organization, in Lung (PMID 36547818)
- [Dietary Fats co-treated with Streptozocin] inhibits the reaction [Ovalbumin results in increased histamine secretion], in Lung (PMID 36547818)
- Metformin promotes the reaction [[Dietary Fats co-treated with Streptozocin] inhibits the reaction [Ovalbumin results in increased histamine secretion]], in Lung (PMID 36547818)
- Ovalbumin results in increased histamine secretion, in Lung (PMID 36547818)
- 1-hexadecyl-2-acetyl-glycero-3-phosphocholine inhibits the reaction [Dihydrotestosterone inhibits the reaction [Ovalbumin results in increased leukocyte migration involved in inflammatory response]], in Lung (PMID 35982617)
- chicanine inhibits the reaction [Ovalbumin results in increased leukocyte migration involved in inflammatory response], in Lung (PMID 35982617)
- [Dietary Fats co-treated with Streptozocin] affects the reaction [Ovalbumin results in increased leukocyte migration involved in inflammatory response], in Lung (PMID 36547818)
- Dihydrotestosterone inhibits the reaction [Ovalbumin results in increased leukocyte migration involved in inflammatory response], in Lung (PMID 35982617)
- Metformin affects the reaction [[Dietary Fats co-treated with Streptozocin] affects the reaction [Ovalbumin results in increased leukocyte migration involved in inflammatory response]], in Lung (PMID 36547818)
- Ovalbumin results in increased leukocyte migration involved in inflammatory response, in Lung (PMID 35982617, 36547818)
- [Dietary Fats co-treated with Streptozocin] inhibits the reaction [Ovalbumin results in increased mast cell degranulation], in Lung, Bronchi (PMID 36547818)
- Metformin promotes the reaction [[Dietary Fats co-treated with Streptozocin] inhibits the reaction [Ovalbumin results in increased mast cell degranulation]], in Lung, Bronchi (PMID 36547818)
- Ovalbumin results in increased mast cell degranulation, in Lung, Bronchi (PMID 36547818)
- Ovalbumin results in increased positive regulation of T-helper 2 cell cytokine production, in Bronchi, Blood (PMID 36084726)
- solasodine inhibits the reaction [Ovalbumin results in increased positive regulation of T-helper 2 cell cytokine production], in Bronchi, Blood (PMID 36084726)
- Formaldehyde inhibits the reaction [Ovalbumin promotes the reaction [Methacholine Compounds affects regulation of respiratory system process]], in Bronchi (PMID 23871789)
- Formaldehyde inhibits the reaction [Ovalbumin promotes the reaction [Methacholine Compounds affects regulation of respiratory system process]], in Lung (PMID 23871789)
- Indomethacin affects the reaction [[Formaldehyde co-treated with Ovalbumin] affects the reaction [Methacholine Compounds affects regulation of respiratory system process]], in Lung (PMID 23871789)
- Ovalbumin promotes the reaction [Methacholine Compounds affects regulation of respiratory system process], in Bronchi (PMID 23871789)
- Ovalbumin promotes the reaction [Methacholine Compounds affects regulation of respiratory system process], in Lung (PMID 23871789)
- [Dietary Fats co-treated with Streptozocin] inhibits the reaction [Ovalbumin results in increased smooth muscle contraction], in Lung (PMID 36547818)
- Metformin promotes the reaction [[Dietary Fats co-treated with Streptozocin] inhibits the reaction [Ovalbumin results in increased smooth muscle contraction]], in Lung (PMID 36547818)
- Ovalbumin results in increased smooth muscle contraction, in Lung (PMID 36547818)
